anaerobic carbon-monoxide dehydrogenase
Rhea reaction RHEA:21040

Enzyme classification: EC 1.2.7.4, anaerobic carbon-monoxide dehydrogenase
Equation: CO + 2 oxidized [2Fe-2S]-[ferredoxin] + H2O = 2 reduced [2Fe-2S]-[ferredoxin] + CO2 + 2 H(+)
Left side:
- CO [carbon monoxide]: CHEBI:17245; formula CO, charge 0; SMILES [C-]#[O+]
- H2O [water]: CHEBI:15377; formula H2O, charge 0; SMILES O
- 2 x oxidized [2Fe-2S]-[ferredoxin]: GENERIC:10000; reactive part [2Fe-2S](2+) (CHEBI:33737)
Right side:
- 2 x reduced [2Fe-2S]-[ferredoxin]: GENERIC:10001; reactive part [2Fe-2S](1+) (CHEBI:33738)
- 2 x H(+) [hydron]: CHEBI:15378; formula H, charge 1; SMILES [H+]
- CO2 [carbon dioxide]: CHEBI:16526; formula CO2, charge 0; SMILES O=C=O
Reaction SMILES (left to right): [C-]#[O+].S1[Fe+]S[Fe+]1.S1[Fe+]S[Fe+]1.[H]O[H]>>S1[Fe]S[Fe+]1.S1[Fe]S[Fe+]1.O=C=O.[H+].[H+]
Status: approved, chemically balanced.
Gene Ontology function: GO:0043885 anaerobic carbon-monoxide dehydrogenase activity
Cross-references: MetaCyc 1.2.7.4-RXN; KEGG R07157

Enzymes curated in Swiss-Prot (27 proteins, 14 organisms):
- Carboxydothermus hydrogenoformans (strain ATCC BAA-161 / DSM 6008 / Z-2901): cooS1, Carbon monoxide dehydrogenase 1 (P59934; experimental; PMID:11489867, PMID:12423371); cooS2, Carbon monoxide dehydrogenase 2 (Q9F8A8; experimental; PMID:11489867, PMID:15113209, PMID:18048691)
- Neomoorella thermoacetica (Clostridium thermoaceticum): Carbon monoxide dehydrogenase/acetyl-CoA synthase subunit beta (P27989; experimental; PMID:12627225)
- Nitratidesulfovibrio vulgaris (strain ATCC 29579 / DSM 644 / CCUG 34227 / NCIMB 8303 / VKM B-1760 / Hildenborough) (Desulfovibrio vulgaris): cooS, Carbon monoxide dehydrogenase (Q72A99; experimental; PMID:26255854, PMID:26568460, PMID:30277213, PMID:31296570, PMID:32655979)
- Archaeoglobus fulgidus (strain ATCC 49558 / DSM 4304 / JCM 9628 / NBRC 100126 / VC-16): cooS, Carbon monoxide dehydrogenase (O28429; by similarity); cdhA1, Acetyl-CoA decarbonylase/synthase complex subunit alpha 1 (O29165; by sequence model); cdhA2, Acetyl-CoA decarbonylase/synthase complex subunit alpha 2 (O30274; by sequence model)
- Methanocaldococcus jannaschii (strain ATCC 43067 / DSM 2661 / JAL-1 / JCM 10045 / NBRC 100440) (Methanococcus jannaschii): cdhA, Acetyl-CoA decarbonylase/synthase complex subunit alpha (Q57617; by sequence model); cooS, Carbon monoxide dehydrogenase (Q58138; by similarity)
- Methanococcoides burtonii (strain DSM 6242 / NBRC 107633 / OCM 468 / ACE-M): cdhA, Acetyl-CoA decarbonylase/synthase complex subunit alpha (Q12XL7; by sequence model)
- Methanopyrus kandleri (strain AV19 / DSM 6324 / JCM 9639 / NBRC 100938): cdhA1, Acetyl-CoA decarbonylase/synthase complex subunit alpha 1 (Q8TXF7; by sequence model); cooS, Carbon monoxide dehydrogenase (Q8TXX3; by similarity)
- Methanosarcina acetivorans (strain ATCC 35395 / DSM 2834 / JCM 12185 / C2A): cdhA3, Acetyl-CoA decarbonylase/synthase complex subunit alpha 3 (Q8THW2; by sequence model); cdhA2, Acetyl-CoA decarbonylase/synthase complex subunit alpha 2 (Q8TJC6; by sequence model); cooS1, Carbon monoxide dehydrogenase 1 (Q8TKW2; by similarity); cooS2, Carbon monoxide dehydrogenase 2 (Q8TR73; by similarity); cdhA1, Acetyl-CoA decarbonylase/synthase complex subunit alpha 1 (Q8TRZ4; by sequence model)
- Methanosarcina barkeri (strain Fusaro / DSM 804): cdhA1, Acetyl-CoA decarbonylase/synthase complex subunit alpha 1 (Q46G04; by sequence model)
- Methanosarcina mazei (strain ATCC BAA-159 / DSM 3647 / Goe1 / Go1 / JCM 11833 / OCM 88) (Methanosarcina frisia): cdhA1, Acetyl-CoA decarbonylase/synthase complex subunit alpha 1 (Q49161; by sequence model); cdhA2, Acetyl-CoA decarbonylase/synthase complex subunit alpha 2 (Q49163; by sequence model); cooS2, Carbon monoxide dehydrogenase 2 (Q8PUN1; by similarity); cooS1, Carbon monoxide dehydrogenase 1 (Q8Q0L5; by similarity)
- Methanosarcina thermophila: cdhA1, Acetyl-CoA decarbonylase/synthase complex subunit alpha 1 (Q08368; by sequence model); cdhA2, Acetyl-CoA decarbonylase/synthase complex subunit alpha 2 (Q9C4Z4; by sequence model)
- Methanothermobacter thermautotrophicus (strain ATCC 29096 / DSM 1053 / JCM 10044 / NBRC 100330 / Delta H) (Methanobacterium thermoautotrophicum): cdhA, Acetyl-CoA decarbonylase/synthase complex subunit alpha (O27743; by sequence model)
- Methanothrix soehngenii (Methanosaeta concilii): cdhA, Acetyl-CoA decarbonylase/synthase complex subunit alpha (P26692; by sequence model)
- Rhodospirillum rubrum: cooS, Carbon monoxide dehydrogenase (P31896; by similarity)

Literature: PMID:6687389, PMID:7354006
